One subsystem of Sco-GEM, a genome-scale metabolic model of Streptomyces coelicolor A3(2): 1 reaction and 1 gene.
The model file names no subsystems; reactions are grouped by the subsystem or pathway that their identifiers have in BiGG, VMH, KEGG or MetaCyc, so a group may be only a fragment of its pathway.

1. 2-furaldehyde phosphate synthase, EC 4.2.3.153
   2 Glyceraldehyde 3-phosphate => (5-formylfuran-3-yl)methylphosphate + 2 H2O + Phosphate  (cytoplasm)
   Genes: G_SCO6440
   MetaNetX MNXR114244

Subsystem: methanofuran biosynthesis